Reaction: 1,2-Diacyl-sn-glycerol(16:1(9Z)/14:0) + CDP-choline = Phosphatidylcholine(16:1(9Z)/14:0) + CMP
Not balanced or not checked.
Compounds:
- 1,2-Diacyl-sn-glycerol(16:1(9Z)/14:0) (MNXM1091519; biggM:12dgr1619Z140)
- CDP-choline (MNXM1103046; chebi:58779), C14H25N4O11P2, charge -1, SMILES C[N+](C)(C)CCOP(=O)([O-])OP(=O)([O-])OC[C@H]1O[C@@H](N2C=CC(N)=NC2=O)[C@H](O)[C@@H]1O
- Phosphatidylcholine(16:1(9Z)/14:0) (MNXM1093733; biggM:pc1619Z140)
- CMP (MNXM1103302; chebi:60377), C9H12N3O8P, charge -2, SMILES NC1=NC(=O)N([C@@H]2O[C@H](COP(=O)([O-])[O-])[C@@H](O)[C@H]2O)C=C1

The same reaction in each source database:
- BiGG: CMP C9H12N3O8P + H+ + Phosphatidylcholine(16:1(9Z)/14:0) = CDPcholine C14H25N4O11P2 + 1,2-Diacyl-sn-glycerol(16:1(9Z)/14:0)

Names: CDP-choline: diacylglycerol choline phosphotransferase (16:1(9Z)/14:0)

Source identifiers: BiGG CHOPT_HDE_MYRS_c
MetaNetX MNXR155254
